theophylline:oxygen oxidoreductase (N1-demethylating)
KEGG reaction R07973

[Equation]
Theophylline + NADH + H+ + Oxygen <=> 3-Methylxanthine + NAD+ + Formaldehyde + H2O

[Compounds]
H2O (C00001, H2O)
NAD+ (C00003, C21H28N7O14P2)
NADH (C00004, C21H29N7O14P2)
Oxygen (C00007, O2)
Formaldehyde (C00067, CH2O)
H+ (C00080, H)
Theophylline (C07130, C7H8N4O2)
3-Methylxanthine (C16357, C6H6N4O2)

[Substrate-product pairs]
NAD+ / NADH (RC00001)
Theophylline / 3-Methylxanthine (RC00334)
Formaldehyde / Theophylline (RC01797)

[Pathways]
Caffeine metabolism (map00232)
Metabolic pathways (map01100)
Biosynthesis of secondary metabolites (map01110)
Microbial metabolism in diverse environments (map01120)

[Enzymes]
methylxanthine N1-demethylase (EC 1.14.13.178)

[Orthologs]
methylxanthine N1-demethylase (ndmA, K21722)

[Cross-references]
RHEA: 36282
